Equation: 5-(3,4-diacetoxybut-1-ynyl)-2,2'-bithiophene + H2O = 5-(3-hydroxy-4-acetoxybut-1-ynyl)-2,2'-bithiophene + acetate + H(+)
Left side:
- 5-(3,4-diacetoxybut-1-ynyl)-2,2'-bithiophene: CHEBI:16013; formula C16H14O4S2, charge 0; SMILES CC(=O)OCC(C#Cc1ccc(-c2cccs2)s1)OC(C)=O
- H2O [water]: CHEBI:15377; formula H2O, charge 0; SMILES O
Right side:
- 5-(3-hydroxy-4-acetoxybut-1-ynyl)-2,2'-bithiophene: CHEBI:17229; formula C14H12O3S2, charge 0; SMILES CC(=O)OCC(O)C#Cc1ccc(-c2cccs2)s1
- acetate: CHEBI:30089; formula C2H3O2, charge -1; SMILES CC(=O)[O-]
- H(+) [hydron]: CHEBI:15378; formula H, charge 1; SMILES [H+]
Reaction SMILES (left to right): CC(=O)OCC(C#CC1=CC=C(C2=CC=CS2)S1)OC(C)=O.[H]O[H]>>CC(=O)OCC(O)C#CC1=CC=C(C2=CC=CS2)S1.CC(=O)[O-].[H+]
Status: approved, chemically balanced.
Specific form of: a carboxylic ester + H2O = an alcohol + a carboxylate + H(+) (RHEA:21164)

Enzyme classification: EC 3.1.1.66, 5-(3,4-diacetoxybut-1-ynyl)-2,2'-bithiophene deacetylase
Gene Ontology function: GO:0047377 5-(3,4-diacetoxybut-1-ynyl)-2,2'-bithiophene deacetylase activity
Cross-references: MetaCyc 3.1.1.66-RXN; KEGG R04525
Comment: Published in: Pensl, R. and Sutfeld, R. Occurrence of 3,4-diacetoybutinylbithiophene in Tagetes patula and its enzymatic conversion. Z. Naturforsch. C: Biosci. 40 (1985) 3–7.
Rhea entry RHEA:16313.
